CD36 deficiency
KEGG disease H01108
Also called: Platelet glycoprotein IV deficiency; Bleeding disorder platelet-type 10 (BDPLT10)
Category: Hematologic disease; Inherited metabolic disorder

Human genetic platelet glycoprotein IV (CD36) deficiency may be related to the phenotypic expression of the metabolic syndrome and is frequently associated with atherosclerotic cardiovascular diseases. CD36 deficiency is relatively frequent in Asian and African populations. It also has been reported that CD36 deficiency might be linked with cardiomyopathy. This deficiency can be classified in two subgroups: the type I phenotype is characterized by platelets and monocytes/macrophages that exhibit CD36 deficiency; whereas in the type II phenotype, the surface expression of CD36 is lacking only in platelets, but expression is near normal in monocytes/macrophages.

## Genes
CD36 (CD36 molecule (CD36 blood group))

## Pathways
Efferocytosis (hsa04148)
Adipocytokine signaling pathway (hsa04920)
Fat digestion and absorption (hsa04975)
Cholesterol metabolism (hsa04979)
Insulin resistance (hsa04931)

## Networks
Efferocytosis (nt06535)

## Parent group
Bleeding disorder platelet-type

## Classification
Human diseases in ICD-11 classification > 03 Diseases of the blood or blood-forming organs > Coagulation defects, purpura or other haemorrhagic or related conditions > 3B62  Qualitative platelet defects
Pathway-based classification of diseases > Cellular process > nt06535  Efferocytosis

## Cross-references
ICD-11: 3B62.0
MeSH: C564245
OMIM: 608404

## References
Hirano K et al. Pathophysiology of human genetic CD36 deficiency. Trends Cardiovasc Med 13:136-41 (2003) doi:10.1016/S1050-1738(03)00026-4
Podrez EA et al. Platelet CD36 links hyperlipidemia, oxidant stress and a prothrombotic phenotype. Nat Med 13:1086-95 (2007) doi:10.1038/nm1626
